Ortholog: autoinducer-2 kinase
KEGG ortholog K11216
Symbol: lsrK
EC: 2.7.1.189

Reactions catalysed:
- ATP + (S)-4,5-Dihydroxypentane-2,3-dione <=> ADP + (4S)-4-Hydroxy-5-phosphooxypentane-2,3-dione (R11183)

Pathways:
- Quorum sensing (map02024)

Functional classification:
- Enzymes > 2. Transferases > 2.7  Transferring phosphorus-containing groups > 2.7.1  Phosphotransferases with an alcohol group as acceptor > 2.7.1.189  autoinducer-2 kinase

Genes in model organisms:
- Escherichia coli K-12 MG1655: lsrK

Cross-references:
- COG: COG1070
- GO: 0071518

References:
- Zhu J et al. Mechanistic insights into the LsrK kinase required for autoinducer-2 quorum sensing activation. J Am Chem Soc 135:7827-30 (2013) doi:10.1021/ja4024989
